11-cis-retinol (Homo sapiens): relations recorded in Recon X
These relations were computed from reaction records, so a cited paper may support only one of the underlying steps.

11-cis-retinol is produced from 11-cis-retinal [PMID 1503811, 7836368, 12226107, 12372410, 15258582, 15322982]; retinol [PMID 1503811].
11-cis-retinol is used to produce 11-cis-retinal [PMID 1503811, 7836368, 10369264, 12226107, 12367507, 12372410 and 5 more]; lysophosphatidylcholine [PMID 1503811]; retinol [PMID 1503811].
11-cis-retinol reacts with 1,2-diacyl-sn-glycero-3-phosphocholine(1+) [PMID 1503811].